A KEGG ortholog group

## Functional classification
- KEGG Orthology (KO) > Brite Hierarchies > Protein families: genetic information processing > Transcription factors
- Transcription factors > Eukaryotic type > Basic leucine zipper (bZIP) > AP-1(-like) components, NF-E2

This ortholog is nuclear factor erythroid 2, invertebrate.
KEGG ortholog K09041
Symbol: NFE2N, CNC

## Genes in model organisms
- Drosophila melanogaster (fruit fly): cnc

## References
- McGinnis N et al. A cap 'n' collar protein isoform contains a selective Hox repressor function. Development 125:4553-64 (1998) PMID:9778513
